L-lysine biosynthesis via DAP pathway in Escherichia coli (strain ATCC 9637 / CCM 2024 / DSM 1116 / LMG 11080 / NBRC 13500 / NCIMB 8666 / NRRL B-766 / W)

Class: Amino-acid biosynthesis

Sub-pathway: L-lysine from DL-2,6-diaminopimelate
Step 1 of 1: Diaminopimelate decarboxylase, gene lysA (ECW_m3083), UniProt E0IWI3, EC 4.1.1.20
  meso-2,6-diaminopimelate + H(+) = L-lysine + CO2 [RHEA:15101] PMID:14343156
  Cofactors: pyridoxal 5'-phosphate
  Regulation: Is activated by 2,3-dimercaptopropan-1-ol.
  Function: Specifically catalyzes the decarboxylation of meso-diaminopimelate (meso-DAP) to L-lysine. Is not active against the DD- or LL-isomers of diaminopimelate.
  Evidence for the pathway: experimental (PMID:14343156)
